ERCC3: pathway-derived functional interactions
Reactome functional interaction network. Organism: Homo sapiens.

- ERCC3 acts on [catalysis, same complex, shared input] GTF2A1, GTF2A2, GTF2B, GTF2E1, GTF2E2, RPS27A, TAF1, TAF10, TAF11, TAF12, TAF13, TAF15, TAF1L, TAF2, TAF3, TAF4, TAF4B, TAF5, TAF6, TAF7, TAF9, TAF9B, TBP, UBA52, UBB, UBC.
- ERCC3 acts on and is acted on by [catalysis, same complex, shared input] CCNH, CDK7, ERCC2, GTF2F1, GTF2F2, GTF2H1, GTF2H2, GTF2H3, GTF2H4, GTF2H5, MNAT1, POLR2A, POLR2B, POLR2C, POLR2D, POLR2E, POLR2F, POLR2G, POLR2H, POLR2I, POLR2J, POLR2K, POLR2L.
- ERCC3 is acted on by [activation, same complex, shared input] ELL.
- ERCC3 is acted on by [activation] CBX3, H3-3A, H3C1, H3C15, H4C1.
- ERCC3 is acted on by [catalysis, same complex, shared input] CTDP1.
- ERCC3 is acted on by [catalysis] LIG1, LIG3, RNF111, XRCC1.
- ERCC3 is functionally linked, without direction, to [same complex, shared input] AFF4, AQR, CAVIN1, CCNK, CCNT1, CCNT2, CDC73, CDK12, CDK9, CETN2, CHD1L, CTR9, CUL4A, CUL4B, DDB1, DDB2, EAF1, EAF2, ELOA, ELOA2, ELOB, ELOC, ERCC1, ERCC4, ERCC5, ERCC6, ERCC8, ISY1, IWS1, LEO1, MLLT1, MLLT3, NELFA, NELFB, NELFCD, NELFE, PAF1, PARP1, PCNA, POLD1, POLD2, POLD3, POLD4, POLK, POLR1A, POLR1B, POLR1C, POLR1D, POLR1E, POLR1F, POLR1G, POLR1H, PPIE, PRPF19, RAD23B, RBX1, RFC1, RFC2, RFC3, RFC4, RFC5, RNGTT, RNMT, RPA1, RPA2, RPA3, RRN3, RTF1, SKIC8, SSRP1, SUPT16H, SUPT4H1, SUPT5H, SUPT6H, TAF1A, TAF1B, TAF1C, TAF1D, TCEA1, TTF1, UBTF, USP7, UVSSA, XAB2, XPA, XPC, ZNF830.
- ERCC3 is functionally linked, without direction, to [same complex] SUMO1, SUMO2, SUMO3.
- ERCC3 is functionally linked, without direction, to [shared input] COPS2, COPS3, COPS4, COPS5, COPS6, COPS7A, COPS7B, COPS8, GPS1, NCBP1, NCBP2, UBE2N, UBE2V2.